Organism: Homo sapiens

Steps (the source gives no order):

(1) PE is converted to PS by PTDSS2
Reaction: PE [endoplasmic reticulum membrane] + Ser [cytosol] -> PS [endoplasmic reticulum membrane] + ETA [cytosol]
Enzyme or catalyst: PTDSS2 [endoplasmic reticulum membrane], transferase activity (EC 2)
At the endoplasmic reticulum (ER) membrane, phosphatidylserine synthase 2 (PTDSS2) converts phosphatidylethanolamine (PE) into phosphatidylserine (PS) by facilitating the exchange of L-Serine (L-Ser) with the ethanolamine (ETA) head group (Saito et al. 1998, Tomohiro et al. 2009).
Where:
  PE = phosphatidylethanolamine zwitterion
  Ser = L-serine zwitterion
  PS = 3-sn-phosphatidyl-L-serine
  ETA = ethanolaminium(1+)
References, PMID: 19014349, 9642289
Follows, from another pathway: CDP-ETA and DAG are converted to PE by CEPT1/EPT1; PE transports from the mitochondrial membrane to the ER; 1-acyl LPE is acylated to PE by LPEAT; 2-acyl LPE is acylated to PE by LPEAT
Leads on, in another pathway, to: PS is hydrolyzed to 2-acyl LPS by PLA2[10]; PS is hydrolyzed to 1-acyl LPS by PLA2[9]; PS is hydrolyzed to 1-acyl LPS by PLA2G2A; PS transports from the ER membrane to the IM membrane

(2) PC is converted to PS by PTDSS1
Reaction: Ser [cytosol] + PC [endoplasmic reticulum membrane] -> PS [endoplasmic reticulum membrane] + Cho [cytosol]
Enzyme or catalyst: PTDSS1 [endoplasmic reticulum membrane], transferase activity (EC 2)
At the endoplasmic reticulum (ER) membrane, phosphatidylserine synthase 1 (PTDSS1) converts phosphatidylcholine (PC) into phosphatidylserine (PS) by facilitating the exchange of L-Serine (L-Ser) with the choline (Cho) head group (Saito et al. 1998, Tomohiro et al. 2009).
Where:
  PC = 1,2-diacyl-sn-glycero-3-phosphocholine
  Cho = choline
References, PMID: 19014349, 9642289
Follows, from another pathway: CDP-Cho and DAG are converted to PC by CEPT1 at the ER membrane; PC is exchanged with PI by PITPNB; 1-acyl LPC is acylated to PC by LPCAT; 2-acyl LPC is acylated to PC by LPCAT
Leads on, in another pathway, to: PS is hydrolyzed to 2-acyl LPS by PLA2[10]; PS is hydrolyzed to 1-acyl LPS by PLA2[9]; PS is hydrolyzed to 1-acyl LPS by PLA2G2A; PS transports from the ER membrane to the IM membrane

Members (2): PTDSS1, PTDSS2

Pathway: Synthesis of PS
Reactome R-HSA-1483101; GO: phosphatidylserine biosynthetic process (GO:0006659)

Parent pathway: Glycerophospholipid biosynthesis

Phosphatidylserine (PS) is synthesized by facilitating the exchange of L-Serine (L-Ser) with the choline (Cho) head group in phosphatidylcholine (PC) and with the ethanolamine (ETA) head group in phosphatidylethanolamine (PE) (Saito et al. 1998, Tomohiro et al. 2009).
References, PMID: 19014349, 9642289